Reaction: H2O + H-GPFVDRQTAQAAGTDT-NH2 <-> H-TAQAAGTDT-NH2 + H-GPFVDRQ-OH (SABIO-RK)

SARS coronavirus: SARS coronavirus main proteinase (EC 3.4.22.69), rep (P0C6X7), 1a (P0C6U8), 1a (P0C6U8), rep (P0C6X7). Source: Evaluation of peptide-aldehyde inhibitors using R188I mutant of SARS 3CL protease as a proteolysis-resistant mutant (PMID 18845442).
  - H-GPFVDRQTAQAAGTDT-NH2 + H2O => H-TAQAAGTDT-NH2 + H-GPFVDRQ-OH
  values for mutant R188I 3CLpro (aa 3241-3546), pH 7.5, 37.0 °C: Km(H-GPFVDRQTAQAAGTDT-NH2) 4.6e-05 M, kcat(H-GPFVDRQTAQAAGTDT-NH2) 76 s^-1, kcat/Km(H-GPFVDRQTAQAAGTDT-NH2) 2e+06 M^-1 s^-1